regulation of spermatogenesis by crem
Signed pathway graph from BioCarta. Organism: Homo sapiens.
Genes (7): ADCY1, CREM, FHL5, FSHB, FSHR, KIF17, XPO1

- G-alpha-s/GTP is a complex of FSHB, FSHR/G-alpha-S/G-beta/G-gamma/GDP
- G-alpha-s/GTP activates or gives rise to (+) ADCY1
- ADCY1 activates or gives rise to (+) cAMP
- FSH/FSHR/G-beta/G-gamma is a complex of FSHB, FSHR/G-alpha-S/G-beta/G-gamma/GDP
- ATP activates or gives rise to (+) cAMP
- XPO1 activates or gives rise to (+) CREM/ACT/Kif17b
- CREM/ACT/Kif17b is a complex of cAMP, KIF17, FHL5, CREM
- CREM/ACT/Kif17b activates or gives rise to (+) CREM/ACT/Kif17b
- CREM/ACT/Kif17b promotes (+) spermatogenesis (process)